Lipopolysaccharides (part 13 of 14)
Rattus norvegicus, Comparative Toxicogenomics Database, MeSH D008070

- [Dimethyl Sulfoxide co-treated with Resveratrol] inhibits the reaction [Lipopolysaccharides results in increased osteoclast differentiation], in Gingiva (PMID 26497626)
- Lipopolysaccharides results in increased osteoclast differentiation, in Gingiva (PMID 26497626)
- gossypin inhibits the reaction [Lipopolysaccharides results in decreased oxytocin production] (PMID 37148149)
- Lipopolysaccharides results in decreased oxytocin production (PMID 37148149)
- coenzyme Q10 inhibits the reaction [Lipopolysaccharides results in decreased phospholipid homeostasis], in Brain (PMID 11401418)
- coenzyme Q10 inhibits the reaction [[Lipopolysaccharides results in decreased phospholipid homeostasis] which results in decreased abundance of Phospholipids], in Brain (PMID 11401418)
- Lipopolysaccharides results in decreased phospholipid homeostasis, in Brain (PMID 11401418)
- [Lipopolysaccharides results in decreased phospholipid homeostasis] which results in decreased abundance of Phospholipids, in Brain (PMID 11401418)
- Quercetin inhibits the reaction [Lipopolysaccharides results in decreased phospholipid homeostasis], in Brain (PMID 11401418)
- Quercetin inhibits the reaction [[Lipopolysaccharides results in decreased phospholipid homeostasis] which results in decreased abundance of Phospholipids], in Brain (PMID 11401418)
- Lipopolysaccharides results in increased pH reduction, in Blood (PMID 32147387)
- [Arsenic Trioxide co-treated with Lipopolysaccharides] results in decreased plasma membrane organization, in Pancreas, Insulin-Secreting Cells, Cell Line, Tumor (PMID 30660605)
- Lenalidomide inhibits the reaction [[Arsenic Trioxide co-treated with Lipopolysaccharides] results in decreased plasma membrane organization], in Pancreas, Insulin-Secreting Cells, Cell Line, Tumor (PMID 30660605)
- N-(1,2,3,5,6,7-hexahydro-S-indacen-4-ylcarbamoyl)-4-(2-hydroxy-2-propanyl)-2-furansulfonamide inhibits the reaction [[Arsenic Trioxide co-treated with Lipopolysaccharides] results in decreased plasma membrane organization], in Pancreas, Insulin-Secreting Cells, Cell Line, Tumor (PMID 30660605)
- 1,3-bis(4-hydroxyphenyl)-4-methyl-5-(4-(2-piperidinylethoxy)phenol)-1H-pyrazole inhibits the reaction [notoginsenoside R1 inhibits the reaction [Lipopolysaccharides results in increased positive regulation of apoptotic process]], in Myocytes, Cardiac, Cell Line (PMID 25738436)
- FBXO3 protein inhibits the reaction [[Lipopolysaccharides co-treated with Adenosine Triphosphate] results in increased positive regulation of apoptotic process], in Knee, Synoviocytes (PMID 35962723)
- FBXO3 protein inhibits the reaction [MIR219A1 mRNA inhibits the reaction [[Lipopolysaccharides co-treated with Adenosine Triphosphate] results in increased positive regulation of apoptotic process]], in Knee, Synoviocytes (PMID 35962723)
- Fulvestrant inhibits the reaction [notoginsenoside R1 inhibits the reaction [Lipopolysaccharides results in increased positive regulation of apoptotic process]], in Myocytes, Cardiac, Cell Line (PMID 25738436)
- [Lipopolysaccharides co-treated with Adenosine Triphosphate] results in increased positive regulation of apoptotic process, in Knee, Synoviocytes (PMID 35962723)
- Lipopolysaccharides results in increased positive regulation of apoptotic process, in Kidney (PMID 24973090)
- Lipopolysaccharides results in increased positive regulation of apoptotic process, in Myocytes, Cardiac, Cell Line (PMID 25738436)
- Lipopolysaccharides results in increased positive regulation of apoptotic process, in Alveolar Epithelial Cells, Cells, Cultured (PMID 28070109)
- Lipopolysaccharides results in increased positive regulation of apoptotic process, in Liver (PMID 39083929)
- MIR219A1 mRNA inhibits the reaction [[Lipopolysaccharides co-treated with Adenosine Triphosphate] results in increased positive regulation of apoptotic process], in Knee, Synoviocytes (PMID 35962723)
- notoginsenoside R1 inhibits the reaction [Lipopolysaccharides results in increased positive regulation of apoptotic process], in Myocytes, Cardiac, Cell Line (PMID 25738436)
- Protein Kinase Inhibitors inhibits the reaction [Lipopolysaccharides results in increased positive regulation of apoptotic process], in Alveolar Epithelial Cells, Cells, Cultured (PMID 28070109)
- pyrrolidine dithiocarbamic acid inhibits the reaction [Lipopolysaccharides results in increased positive regulation of apoptotic process], in Alveolar Epithelial Cells, Cells, Cultured (PMID 28070109)
- Resveratrol inhibits the reaction [[Tobacco Smoke Pollution co-treated with Lipopolysaccharides] affects positive regulation of apoptotic process], in Myocytes, Cardiac (PMID 24289075)
- Sialic Acids inhibits the reaction [Lipopolysaccharides results in increased positive regulation of apoptotic process], in Kidney (PMID 24973090)
- [Tobacco Smoke Pollution co-treated with Lipopolysaccharides] affects positive regulation of apoptotic process, in Myocytes, Cardiac (PMID 24289075)
- Lipopolysaccharides results in increased positive regulation of autophagy, in Kidney (PMID 24973090)
- Sialic Acids inhibits the reaction [Lipopolysaccharides results in increased positive regulation of autophagy], in Kidney (PMID 24973090)
- ginsenoside Rb1 inhibits the reaction [Lipopolysaccharides results in decreased positive regulation of blood circulation], in Mesentery, Microvessels (PMID 17655881)
- ginsenoside Rg1 inhibits the reaction [Lipopolysaccharides results in decreased positive regulation of blood circulation], in Mesentery, Microvessels (PMID 17655881)
- Lipopolysaccharides results in decreased positive regulation of blood circulation, in Mesentery, Microvessels (PMID 17655881)
- notoginsenoside R1 inhibits the reaction [Lipopolysaccharides results in decreased positive regulation of blood circulation], in Mesentery, Microvessels (PMID 17655881)
- [kaempferol inhibits the reaction [Lipopolysaccharides co-treated with TNF protein]] which results in increased positive regulation of blood vessel endothelial cell migration, in Intestines, Microvessels, Endothelial Cells (PMID 36049518)
- [Lipopolysaccharides co-treated with TNF protein] results in increased positive regulation of blood vessel endothelial cell migration, in Intestines, Microvessels, Endothelial Cells (PMID 36049518)
- [MK 2206 inhibits the reaction [Lipopolysaccharides co-treated with TNF protein]] which results in increased positive regulation of blood vessel endothelial cell migration, in Intestines, Microvessels, Endothelial Cells (PMID 36049518)
- Glycine inhibits the reaction [[Zearalenone co-treated with Lipopolysaccharides] results in increased positive regulation of cell death], in Insulin-Secreting Cells, Cell Line, Tumor (PMID 31586597)
- N-(1,2,3,5,6,7-hexahydro-S-indacen-4-ylcarbamoyl)-4-(2-hydroxy-2-propanyl)-2-furansulfonamide inhibits the reaction [[Zearalenone co-treated with Lipopolysaccharides] results in increased positive regulation of cell death], in Insulin-Secreting Cells, Cell Line, Tumor (PMID 31586597)
- pyrrolidine dithiocarbamic acid inhibits the reaction [[Zearalenone co-treated with Lipopolysaccharides] results in increased positive regulation of cell death], in Insulin-Secreting Cells, Cell Line, Tumor (PMID 31586597)
- Sirolimus inhibits the reaction [[Zearalenone co-treated with Lipopolysaccharides] results in increased positive regulation of cell death], in Insulin-Secreting Cells, Cell Line, Tumor (PMID 31586597)
- [Zearalenone co-treated with Lipopolysaccharides] results in increased positive regulation of cell death, in Insulin-Secreting Cells, Cell Line, Tumor (PMID 31586597)
- 2-methyl-2H-pyrazole-3-carboxylic acid (2-methyl-4-o-tolylazophenyl)amide promotes the reaction [Lipopolysaccharides results in increased positive regulation of cell population proliferation], in Spleen, B-Lymphocytes (PMID 27590929)
- AHR gene mutant form inhibits the reaction [2-methyl-2H-pyrazole-3-carboxylic acid (2-methyl-4-o-tolylazophenyl)amide promotes the reaction [Lipopolysaccharides results in increased positive regulation of cell population proliferation]], in Spleen, B-Lymphocytes (PMID 27590929)
- AHR gene mutant form inhibits the reaction [Tetrachlorodibenzodioxin inhibits the reaction [Lipopolysaccharides results in increased positive regulation of cell population proliferation]], in Spleen, B-Lymphocytes (PMID 27590929)
- AHR gene mutant form promotes the reaction [Lipopolysaccharides results in increased positive regulation of cell population proliferation], in Spleen, B-Lymphocytes (PMID 27590929)
- Lipopolysaccharides results in decreased positive regulation of cell population proliferation, in Alveolar Epithelial Cells, Cells, Cultured (PMID 28070109)
- Lipopolysaccharides results in increased positive regulation of cell population proliferation, in Spleen, B-Lymphocytes (PMID 27590929)
- Tetrachlorodibenzodioxin inhibits the reaction [Lipopolysaccharides results in increased positive regulation of cell population proliferation], in Spleen, B-Lymphocytes (PMID 27590929)
- 2-acetoxy-5-(2-4-(trifluoromethyl)phenethylamino)benzoic acid inhibits the reaction [[Ceruletide co-treated with Lipopolysaccharides] results in increased positive regulation of cellular extravasation], in Pancreas (PMID 22575522)
- Ascorbic Acid inhibits the reaction [Formaldehyde inhibits the reaction [Lipopolysaccharides results in increased positive regulation of cellular extravasation]], in Lung (PMID 27020608)
- [Ceruletide co-treated with Lipopolysaccharides] results in increased positive regulation of cellular extravasation, in Pancreas (PMID 22575522)
- Formaldehyde inhibits the reaction [Lipopolysaccharides results in increased positive regulation of cellular extravasation], in Lung (PMID 27020608)
- Hemin inhibits the reaction [Lipopolysaccharides results in increased positive regulation of cellular extravasation], in Lung (PMID 27830717)
- Lipopolysaccharides results in increased positive regulation of cellular extravasation, in Lung (PMID 27020608, 27830717)
- zinc protoporphyrin promotes the reaction [Lipopolysaccharides results in increased positive regulation of cellular extravasation], in Lung (PMID 27830717)
- Caffeine promotes the reaction [Lipopolysaccharides results in increased positive regulation of cholesterol metabolic process], in Adrenal Glands (PMID 29958987)
- Caffeine promotes the reaction [[Lipopolysaccharides results in increased positive regulation of cholesterol metabolic process] which results in decreased abundance of Cholesterol Esters], in Adrenal Glands (PMID 29958987)
- Lipopolysaccharides inhibits the reaction [Caffeine results in increased positive regulation of cholesterol metabolic process], in Adrenal Glands (PMID 29958987)
- Lipopolysaccharides inhibits the reaction [[Caffeine results in increased positive regulation of cholesterol metabolic process] which results in increased abundance of Cholesterol], in Adrenal Glands (PMID 29958987)
- Lipopolysaccharides results in increased positive regulation of cholesterol metabolic process, in Tissues (PMID 29958987)
- [Lipopolysaccharides results in increased positive regulation of cholesterol metabolic process] which results in decreased abundance of Cholesterol Esters, in Adrenal Glands (PMID 29958987)
- [Lipopolysaccharides results in increased positive regulation of cholesterol metabolic process] which results in decreased abundance of Cholesterol, HDL, in Serum (PMID 29958987)
- [Lipopolysaccharides results in increased positive regulation of cholesterol metabolic process] which results in increased abundance of Cholesterol, in Adrenal Glands (PMID 29958987)
- Caffeine promotes the reaction [Lipopolysaccharides results in increased positive regulation of corticosterone secretion], in Serum (PMID 29958987)
- Lipopolysaccharides results in increased positive regulation of corticosterone secretion, in Serum (PMID 29958987)
- Ciprofloxacin inhibits the reaction [Irinotecan inhibits the reaction [Lipopolysaccharides results in increased positive regulation of cytokine production involved in inflammatory response]], in Spleen, Leukocytes (PMID 19401694)
- IMMLG5521 inhibits the reaction [[[Lipopolysaccharides results in increased positive regulation of cytokine production involved in inflammatory response] which results in increased positive regulation of interleukin-1 beta production] which results in increased secretion of IL1B protein], in RAW 264.7 Cells (PMID 23850278)
- IMMLG5521 inhibits the reaction [[[Lipopolysaccharides results in increased positive regulation of cytokine production involved in inflammatory response] which results in increased positive regulation of tumor necrosis factor production] which results in increased secretion of TNF protein], in RAW 264.7 Cells (PMID 23850278)
- Irinotecan inhibits the reaction [Lipopolysaccharides results in increased positive regulation of cytokine production involved in inflammatory response], in Spleen, Leukocytes (PMID 19401694)
- Lipopolysaccharides results in increased positive regulation of cytokine production involved in inflammatory response, in Spleen, Leukocytes, Cells, Cultured (PMID 19401694)
- Lipopolysaccharides results in increased positive regulation of cytokine production involved in inflammatory response, in Microglia (PMID 29375565)
- [[Lipopolysaccharides results in increased positive regulation of cytokine production involved in inflammatory response] which results in increased positive regulation of interleukin-1 beta production] which results in increased secretion of IL1B protein, in RAW 264.7 Cells (PMID 23850278)
- [[Lipopolysaccharides results in increased positive regulation of cytokine production involved in inflammatory response] which results in increased positive regulation of tumor necrosis factor production] which results in increased secretion of TNF protein, in RAW 264.7 Cells (PMID 23850278)
- NR1H3 affects the reaction [platycodin D inhibits the reaction [Lipopolysaccharides results in increased positive regulation of cytokine production involved in inflammatory response]], in Microglia (PMID 29375565)
- platycodin D inhibits the reaction [Lipopolysaccharides results in increased positive regulation of cytokine production involved in inflammatory response], in Microglia (PMID 29375565)
- Apigenin inhibits the reaction [Lipopolysaccharides results in increased positive regulation of cytosolic calcium ion concentration], in Myocytes, Cardiac, Cell Line (PMID 25557508)
- Lipopolysaccharides results in increased positive regulation of cytosolic calcium ion concentration, in Myocytes, Cardiac, Cell Line (PMID 25557508)
- Lipopolysaccharides results in increased positive regulation of cytosolic calcium ion concentration, in Ganglia, Spinal, Nociceptors, Cells, Cultured (PMID 25014009)
- Apigenin inhibits the reaction [Lipopolysaccharides results in increased positive regulation of ERK1 and ERK2 cascade], in Myocytes, Cardiac, Cell Line (PMID 25557508)
- Lipopolysaccharides results in increased positive regulation of ERK1 and ERK2 cascade, in Myocytes, Cardiac, Cell Line (PMID 25557508)
- Acetaminophen inhibits the reaction [Lipopolysaccharides affects positive regulation of fever generation] (PMID 24448467)
- Ketoprofen inhibits the reaction [Lipopolysaccharides affects positive regulation of fever generation] (PMID 22236721)
- Lipopolysaccharides affects positive regulation of fever generation (PMID 22236721, 24448467)
- sodium arsenite inhibits the reaction [Acetaminophen inhibits the reaction [Lipopolysaccharides affects positive regulation of fever generation]] (PMID 24448467)
- sodium arsenite inhibits the reaction [Ketoprofen inhibits the reaction [Lipopolysaccharides affects positive regulation of fever generation]] (PMID 22236721)
- Lipopolysaccharides inhibits the reaction [Pentagastrin results in increased positive regulation of gastrin-induced gastric acid secretion], in Stomach (PMID 15024311)
- coenzyme Q10 inhibits the reaction [Lipopolysaccharides results in increased positive regulation of glutathione peroxidase activity], in Brain (PMID 11401418)
- Lipopolysaccharides results in increased positive regulation of glutathione peroxidase activity, in Brain (PMID 11401418)
- Formaldehyde inhibits the reaction [Lipopolysaccharides results in increased positive regulation of granulocyte differentiation], in Blood (PMID 27020608)
- Lipopolysaccharides results in increased positive regulation of granulocyte differentiation, in Blood (PMID 27020608)
- ginsenoside Rg1 inhibits the reaction [Lipopolysaccharides results in increased positive regulation of hydrogen peroxide biosynthetic process], in Mesentery, Microvessels, Neutrophils (PMID 17655881)
- Lipopolysaccharides results in increased positive regulation of hydrogen peroxide biosynthetic process, in Mesentery, Microvessels, Neutrophils (PMID 17655881)
- notoginsenoside R1 inhibits the reaction [Lipopolysaccharides results in increased positive regulation of hydrogen peroxide biosynthetic process], in Mesentery, Microvessels, Neutrophils (PMID 17655881)
- 2-methyl-2H-pyrazole-3-carboxylic acid (2-methyl-4-o-tolylazophenyl)amide promotes the reaction [Lipopolysaccharides results in increased positive regulation of immunoglobulin production], in Spleen, B-Lymphocytes (PMID 27590929)
- AHR gene mutant form inhibits the reaction [2-methyl-2H-pyrazole-3-carboxylic acid (2-methyl-4-o-tolylazophenyl)amide promotes the reaction [Lipopolysaccharides results in increased positive regulation of immunoglobulin production]], in Spleen, B-Lymphocytes (PMID 27590929)
- AHR gene mutant form inhibits the reaction [Tetrachlorodibenzodioxin inhibits the reaction [Lipopolysaccharides results in increased positive regulation of immunoglobulin production]], in Spleen, B-Lymphocytes (PMID 27590929)
- AHR gene mutant form promotes the reaction [Lipopolysaccharides results in increased positive regulation of immunoglobulin production], in Spleen, B-Lymphocytes (PMID 27590929)
- Lipopolysaccharides results in increased positive regulation of immunoglobulin production, in Spleen, B-Lymphocytes (PMID 27590929, 29427786)
- Tetrachlorodibenzodioxin inhibits the reaction [Lipopolysaccharides results in increased positive regulation of immunoglobulin production], in Spleen, B-Lymphocytes (PMID 27590929)
- 1,3-bis(4-hydroxyphenyl)-4-methyl-5-(4-(2-piperidinylethoxy)phenol)-1H-pyrazole inhibits the reaction [notoginsenoside R1 inhibits the reaction [Lipopolysaccharides results in increased positive regulation of inflammatory response]], in Myocytes, Cardiac, Cell Line (PMID 25738436)
- 3-methyladenine promotes the reaction [[Zearalenone co-treated with Lipopolysaccharides] results in increased positive regulation of inflammatory response], in Insulin-Secreting Cells, Cell Line, Tumor (PMID 31586597)
- Caffeine promotes the reaction [Lipopolysaccharides results in increased positive regulation of inflammatory response], in Lung (PMID 29055810)
- Fulvestrant inhibits the reaction [notoginsenoside R1 inhibits the reaction [Lipopolysaccharides results in increased positive regulation of inflammatory response]], in Myocytes, Cardiac, Cell Line (PMID 25738436)
- Lipopolysaccharides results in increased positive regulation of inflammatory response, in Kidney (PMID 24973090)
- Lipopolysaccharides results in increased positive regulation of inflammatory response, in Myocytes, Cardiac, Cell Line (PMID 25738436)
- Lipopolysaccharides results in increased positive regulation of inflammatory response, in Lung (PMID 29055810)
- N-(1,2,3,5,6,7-hexahydro-S-indacen-4-ylcarbamoyl)-4-(2-hydroxy-2-propanyl)-2-furansulfonamide inhibits the reaction [[Zearalenone co-treated with Lipopolysaccharides] results in increased positive regulation of inflammatory response], in Insulin-Secreting Cells, Cell Line, Tumor (PMID 31586597)
- NLRP3 protein promotes the reaction [[Zearalenone co-treated with Lipopolysaccharides] results in increased positive regulation of inflammatory response], in Insulin-Secreting Cells, Cell Line, Tumor (PMID 31586597)
- notoginsenoside R1 inhibits the reaction [Lipopolysaccharides results in increased positive regulation of inflammatory response], in Myocytes, Cardiac, Cell Line (PMID 25738436)
- Sialic Acids inhibits the reaction [Lipopolysaccharides results in increased positive regulation of inflammatory response], in Kidney (PMID 24973090)
- Sirolimus inhibits the reaction [[Zearalenone co-treated with Lipopolysaccharides] results in increased positive regulation of inflammatory response], in Insulin-Secreting Cells, Cell Line, Tumor (PMID 31586597)
- [Zearalenone co-treated with Lipopolysaccharides] results in increased positive regulation of inflammatory response, in Insulin-Secreting Cells, Cell Line, Tumor (PMID 31586597)
- Lipopolysaccharides affects positive regulation of interleukin-1 beta production, in Brain (PMID 24448467)
- Apigenin inhibits the reaction [Lipopolysaccharides results in increased positive regulation of JNK cascade], in Myocytes, Cardiac, Cell Line (PMID 25557508)
- Lipopolysaccharides results in increased positive regulation of JNK cascade, in Myocytes, Cardiac, Cell Line (PMID 25557508)
- ginsenoside Rb1 inhibits the reaction [Lipopolysaccharides results in increased positive regulation of leukocyte cell-cell adhesion], in Mesentery, Venules, Endothelial Cells (PMID 17655881)
- ginsenoside Rg1 inhibits the reaction [Lipopolysaccharides results in increased positive regulation of leukocyte cell-cell adhesion], in Mesentery, Venules, Endothelial Cells (PMID 17655881)
- Lipopolysaccharides results in increased positive regulation of leukocyte cell-cell adhesion, in Mesentery, Venules, Endothelial Cells (PMID 17655881)
- notoginsenoside R1 inhibits the reaction [Lipopolysaccharides results in increased positive regulation of leukocyte cell-cell adhesion], in Mesentery, Venules, Endothelial Cells (PMID 17655881)
- ginsenoside Rb1 inhibits the reaction [Lipopolysaccharides results in increased positive regulation of leukocyte chemotaxis], in Mesentery, Microvessels (PMID 17655881)
- Lipopolysaccharides results in increased positive regulation of leukocyte chemotaxis, in Mesentery, Microvessels (PMID 17655881)
- notoginsenoside R1 inhibits the reaction [Lipopolysaccharides results in increased positive regulation of leukocyte chemotaxis], in Mesentery, Microvessels (PMID 17655881)
- Ascorbic Acid inhibits the reaction [Formaldehyde promotes the reaction [Lipopolysaccharides results in decreased positive regulation of leukocyte differentiation]], in Bone Marrow (PMID 27020608)
- Formaldehyde promotes the reaction [Lipopolysaccharides results in decreased positive regulation of leukocyte differentiation], in Bone Marrow (PMID 27020608)
- Lipopolysaccharides results in decreased positive regulation of leukocyte differentiation, in Bone Marrow (PMID 27020608)
- Lipopolysaccharides results in increased positive regulation of leukocyte mediated cytotoxicity, in Insulin-Secreting Cells, Cell Line, Tumor (PMID 9576743)
- SOD2 protein inhibits the reaction [Lipopolysaccharides results in increased positive regulation of leukocyte mediated cytotoxicity], in Insulin-Secreting Cells, Cell Line, Tumor (PMID 9576743)
- Lipopolysaccharides results in increased positive regulation of leukocyte migration, in Liver (PMID 39083929)
- bisphenol A promotes the reaction [Lipopolysaccharides results in increased positive regulation of leukocyte proliferation], in Spleen, Leukocytes (PMID 29427786)
- Ethinyl Estradiol affects the reaction [Lipopolysaccharides results in increased positive regulation of leukocyte proliferation], in Spleen, Leukocytes (PMID 29427786)
- Lipopolysaccharides results in increased positive regulation of leukocyte proliferation, in Spleen, Leukocytes (PMID 29427786)
- ginsenoside Rb1 inhibits the reaction [Lipopolysaccharides results in increased positive regulation of mast cell degranulation], in Mesentery, Microvessels (PMID 17655881)
- Lipopolysaccharides results in increased positive regulation of mast cell degranulation, in Mesentery, Microvessels (PMID 17655881)
- notoginsenoside R1 inhibits the reaction [Lipopolysaccharides results in increased positive regulation of mast cell degranulation], in Mesentery, Microvessels (PMID 17655881)
- Lipopolysaccharides results in increased positive regulation of microglial cell activation, in Cerebral Cortex, Microglia, Cells, Cultured (PMID 29425760)
- Lipopolysaccharides results in increased positive regulation of microglial cell activation, in CA3 Region, Hippocampal (PMID 34464015)
- Lipopolysaccharides results in increased positive regulation of microglial cell activation, in Brain, Hippocampus (PMID 15659610)
- Ethinyl Estradiol affects the reaction [Lipopolysaccharides results in increased positive regulation of natural killer cell activation], in Spleen, Killer Cells, Natural (PMID 29427786)
- Lipopolysaccharides results in increased positive regulation of natural killer cell activation, in Spleen, Killer Cells, Natural (PMID 29427786)
- 2-acetoxy-5-(2-4-(trifluoromethyl)phenethylamino)benzoic acid inhibits the reaction [[Ceruletide co-treated with Lipopolysaccharides] results in increased positive regulation of necrotic cell death], in Pancreas (PMID 22575522)
- [Ceruletide co-treated with Lipopolysaccharides] results in increased positive regulation of necrotic cell death, in Pancreas (PMID 22575522)
- Lipopolysaccharides results in increased positive regulation of necrotic cell death, in Kidney (PMID 24973090)
- Sialic Acids inhibits the reaction [Lipopolysaccharides results in increased positive regulation of necrotic cell death], in Kidney (PMID 24973090)
- Lipopolysaccharides results in increased positive regulation of neuroinflammatory response, in Brain, Hippocampus, Dentate Gyrus (PMID 15659610)
- [Lipopolysaccharides results in increased positive regulation of neuroinflammatory response] which results in increased expression of ARC mRNA, in Brain, Hippocampus, Dentate Gyrus (PMID 15659610)
- Lipopolysaccharides results in increased positive regulation of neuronal action potential, in Ganglia, Spinal, Nociceptors, Cells, Cultured (PMID 25014009)
- Lipopolysaccharides results in increased positive regulation of neuron death, in CA3 Region, Hippocampal, Pyramidal Cells (PMID 34464015)
- Cilomilast inhibits the reaction [Lipopolysaccharides results in increased positive regulation of neutrophil activation], in Lung, Neutrophils (PMID 11907180)
- Lipopolysaccharides results in increased positive regulation of neutrophil activation, in Lung, Neutrophils (PMID 11907180)
- NVP ABE171 inhibits the reaction [Lipopolysaccharides results in increased positive regulation of neutrophil activation], in Lung, Neutrophils (PMID 11907180)
- Cilomilast inhibits the reaction [Lipopolysaccharides results in increased positive regulation of neutrophil extravasation], in Lung, Neutrophils (PMID 11907180)
- Lipopolysaccharides results in increased positive regulation of neutrophil extravasation, in Lung, Neutrophils (PMID 11907180)
- NVP ABE171 inhibits the reaction [Lipopolysaccharides results in increased positive regulation of neutrophil extravasation], in Lung, Neutrophils (PMID 11907180)
- Ashwagandha inhibits the reaction [Lipopolysaccharides results in increased positive regulation of NF-kappaB transcription factor activity], in Astrocytes, Cell Line (PMID 27166148)
- cyanidin-3-O-beta-glucopyranoside inhibits the reaction [Lipopolysaccharides results in increased positive regulation of NF-kappaB transcription factor activity], in Astrocytes, Cell Line (PMID 27166148)
- cyanidin inhibits the reaction [Lipopolysaccharides results in increased positive regulation of NF-kappaB transcription factor activity], in Astrocytes, Cell Line (PMID 27166148)
- Lipopolysaccharides results in increased positive regulation of NF-kappaB transcription factor activity, in Astrocytes, Cell Line (PMID 27166148)
- Plant Extracts inhibits the reaction [Lipopolysaccharides results in increased positive regulation of NF-kappaB transcription factor activity], in Astrocytes, Cell Line (PMID 27166148)
- Quercetin inhibits the reaction [Lipopolysaccharides results in increased positive regulation of NF-kappaB transcription factor activity], in Astrocytes, Cell Line (PMID 27166148)
